Target: large tumor suppressor kinase 1
Class: enzyme
Family: NDR family
Genes: human LATS1; mouse Lats1; rat Lats1

Ligands:
Approved drug: defactinib (inhibitor, inhibition; pKd 5.0; human; PMID 29191878)
Approved drug: midostaurin (inhibitor, inhibition; pKd 6.0; human; PMID 19654408)
Approved drug: nintedanib (inhibitor, inhibition; pKd 5.0; human; PMID 29191878)
Approved drug: sunitinib (inhibitor, inhibition; pKd 6.2; human)
A-674563 (inhibitor, inhibition; pKd 6.0; human; PMID 22037378)
AST-487 (inhibitor, inhibition; pKd 6.3; human; PMID 22037378)
BI-847325 (inhibitor, inhibition; pKd 6.2; human; PMID 29191878)
K-252a (inhibitor, inhibition; pKd 7.2; human; PMID 29191878)
Lpi-1 (inhibitor, binding; pKd 6.6; human)
Lpi-1 (inhibitor, inhibition; pIC50 8.4; human)
PF-3758309 (inhibitor, inhibition; pKd 6.8; human; PMID 29191878)
TRULI (inhibitor, inhibition; pIC50 9.7; human; PMID 34035288)
example 320 [WO2018198077A2] (inhibitor, inhibition; pIC50 9.1; human)
lestaurtinib (inhibitor, inhibition; pKd 7.5; human; PMID 19654408)
staurosporine (inhibitor, inhibition; pIC50 7.9; human; PMID 30384048)
staurosporine (inhibitor, inhibition; pKd 7.4; human; PMID 22037378)